# TERTU_3902 regulon

Organism: Teredinibacter turnerae T7901
Source: RegPrecise 3
Regulator type: Transcription factor
Size: 1 genes in 1 operons
Method: comparative genomics reconstruction; positions are relative to the first gene's start codon

Regulated operons:
Operon COG697 (RhaT)
  Site: ATTGACAC-(1)-GTGTCATT-(6)-GTTGACCC at -105 (score 12.8)
  COG697 (RhaT) (TERTU_3903): Permeases of the drug/metabolite transporter (DMT) superfamily

Biological process: Multidrug efflux
Regulator family: GntR/MocR
Regulator locus tag: TERTU_3902
Regulog: TERTU_3902 - Oceanospirillales/Alteromonadales
